EC 3.6.1.14: adenosine-tetraphosphatase (BRENDA)
Reaction: adenosine 5'-tetraphosphate + H2O = ATP + phosphate
Class: Hydrolases > Acting on acid anhydrides > In phosphorus-containing anhydrides
Synonyms: adenosinetetraphosphatase, phosphatase, adenosine tetra-, p4A phosphohydrolase, nucleoside tetraphosphatase
KEGG pathways: Purine metabolism
BRENDA pathways: non-pathway related

Protein in Lupinus luteus: studied in [Guranowski 1997]; yellow lupin [Guranowski 2006]
Substrates and products in Lupinus luteus: adenosine 5'-pentaphosphate + H2O -> ? (hydrolyzed 18fold more slowly than adenosine 5'-tetraphosphate) [Guranowski 1997]; adenosine 5'-pentaphosphate + H2O -> ? (hydrolyzed at 1/200 the rate of adenosine 5'-tetraphosphate) [Guranowski 1997]; adenosine 5'-tetraphosphate + H2O -> ATP + phosphate [Guranowski 1997]; guanosine tetraphosphate + H2O -> GTP + phosphate [Guranowski 1997]; tripolyphosphate + H2O -> diphosphate + phosphate [Guranowski 1997]; alpha-beta-methylene-adenosine 5'-tetraphosphate + H2O -> alpha-beta-methylene-adenosine 5'-triphosphate + phosphate [Guranowski 2006]
Metals and ions in Lupinus luteus: Co2+ (divalent metal ion, Mg2+, Co2+, Ni2+ or Mn2+, required) [Guranowski 1997]; Mg2+ (divalent metal ion, Mg2+, Co2+, Ni2+ or Mn2+ required) [Guranowski 1997]; Mn2+ (divalent metal ion, Mg2+, Co2+, Ni2+ or Mn2+ required) [Guranowski 1997]; Ni2+ (divalent metal ion, Mg2+, Co2+, Ni2+ or Mn2+ required) [Guranowski 1997]
Inhibitors (-) in Lupinus luteus: Ca2+ [Guranowski 1997]; F- [Guranowski 1997]; Zn2+ [Guranowski 1997]; no inhibition by alphabeta-methylene-adenosine 5'-tetraphosphate, betagamma-methylene adenosine 5'-tetraphosphate, gammadelta-methylene 5'-tetraphosphate, alphabeta-gammadelta-bismethylene-adenosine 5'-tetraphosphate, alphabeta-betagamma-bismethylene-adenosine 5'-tetraphosphate, and betagamma-gammadelta-bis(dichloro)methylene-adenosine 5'-tetraphosphate [Guranowski 2006]
KM in Lupinus luteus: 0.003 mM for adenosine 5'-tetraphosphate [Guranowski 1997]
Specific activity in Lupinus luteus: 20.83 µmol/min/mg [Guranowski 1997]
Source tissue in Lupinus luteus: seed [Guranowski 1997, Guranowski 2006]
Subunits in Lupinus luteus: monomer (1 * 25000, SDS-PAGE) [Guranowski 1997]
Molecular weight in Lupinus luteus: 25000 Da (gel filtration) [Guranowski 1997]
pH optimum in Lupinus luteus: 8.2 [Guranowski 1997]
pH range in Lupinus luteus: 7.6-9.4 (50% of maximal activity at pH 7.6 and 9.4) [Guranowski 1997]
pH stability in Lupinus luteus: enzyme is stable at the extremes of pH for at least 30 min [Guranowski 1997]
Storage in Lupinus luteus: -20°C, 6 months, no loss of activity [Guranowski 1997]
Names used in Lupinus luteus: nucleoside tetraphosphatase [Guranowski 2006]

Protein in Saccharomyces cerevisiae: studied in [Guranowski 1998]
Substrates and products in Saccharomyces cerevisiae: adenosine 5'-pentaphosphate + H2O -> ? [Guranowski 1998]; adenosine 5'-tetraphosphate + H2O -> ATP + phosphate [Guranowski 1998]; guanosine tetraphosphate + H2O -> GTP + phosphate [Guranowski 1998]; inosine tetraphosphate + H2O -> ITP + phosphate [Guranowski 1998]
Metals and ions in Saccharomyces cerevisiae: Co2+ (divalent cations activate hydrolysis of adenosine 5'-tetraphosphate in the order of decreasing effectiveness: Co2+, Mn2+, Mg2+, Ni2+) [Guranowski 1998]; Mg2+ (divalent cations activate hydrolysis of adenosine 5'-tetraphosphate in the order of decreasing effectiveness: Co2+, Mn2+, Mg2+, Ni2+) [Guranowski 1998]; Mn2+ (divalent cations activate hydrolysis of adenosine 5'-tetraphosphate in the order of decreasing effectiveness: Co2+, Mn2+, Mg2+, Ni2+) [Guranowski 1998]; Ni2+ (divalent cations activate hydrolysis of adenosine 5'-tetraphosphate in the order of decreasing effectiveness: Co2+, Mn2+, Mg2+, Ni2+) [Guranowski 1998]
Inhibitors (-) in Saccharomyces cerevisiae: Ammonium molybdate [Guranowski 1998]; sodium o-vanadate [Guranowski 1998]; Zn2+ (ZnCl2) [Guranowski 1998]
KM in Saccharomyces cerevisiae: 0.08 mM for adenosine 5'-tetraphosphate (pH 4.75, 50 mM sodium acetate, 5 mM CoCl2) [Guranowski 1998]
kcat in Saccharomyces cerevisiae: 40 s-1 for adenosine-5'-pentaphosphate [Guranowski 1998]; 723 s-1 for adenosine 5'-tetraphosphate [Guranowski 1998]
Subunits in Saccharomyces cerevisiae: x * 45000, SDS-PAGE [Guranowski 1998]
Molecular weight in Saccharomyces cerevisiae: 45000 Da (x * 45000, SDS-PAGE) [Guranowski 1998]
pH optimum in Saccharomyces cerevisiae: 4.8 [Guranowski 1998]
pH range in Saccharomyces cerevisiae: 3.8-7.2 (50% of maximal activity at pH 3.8 and 7.2) [Guranowski 1998]

Protein in Oryctolagus cuniculus: studied in [Small 1966]
Substrates and products in Oryctolagus cuniculus: adenosine 5'-tetraphosphate + H2O -> ATP + phosphate [Small 1966]; inosine tetraphosphate + H2O -> ITP + phosphate [Small 1966]; tripolyphosphate + H2O -> diphosphate + phosphate [Small 1966]
Metals and ions in Oryctolagus cuniculus: Co2+ (divalent metal ion required, the order of decreasing effectiveness for hydrolysis of adenosine 5'-tetraphosphate is: Co2+, Fe2+, Mg2+, Ni2+, Mn2+. For tripolyphosphate hydrolysis the order is: Ni2+, Co2+, Fe2+, Mg2+, Mn2+) [Small 1966]; Fe2+ (divalent metal ion required, the order of decreasing effectiveness for hydrolysis of adenosine 5'-tetraphosphate is: Co2+, Fe2+, Mg2+, Ni2+, Mn2+. For tripolyphosphate hydrolysis the order is: Ni2+, Co2+, Fe2+, Mg2+, Mn2+) [Small 1966]; Mg2+ (divalent metal ion required, the order of decreasing effectiveness for hydrolysis of adenosine tetraphosphate is: Co2+, Fe2+, Mg2+, Ni2+, Mn2+. For tripolyphosphate hydrolysis the order is: Ni2+, Co2+, Fe2+, Mg2+, Mn2+) [Small 1966]; Mn2+ (divalent metal ion required, the order of decreasing effectiveness for hydrolysis of adenosine tetraphosphate is: Co2+, Fe2+, Mg2+, Ni2+, Mn2+. For tripolyphosphate hydrolysis the order is: Ni2+, Co2+, Fe2+, Mg2+, Mn2+) [Small 1966]; Ni2+ (divalent metal ion required, the order of decreasing effectiveness for hydrolysis of adenosine tetraphosphate is: Co2+, Fe2+, Mg2+, Ni2+, Mn2+. For tripolyphosphate hydrolysis the order is: Ni2+, Co2+, Fe2+, Mg2+, Mn2+) [Small 1966]
Inhibitors (-) in Oryctolagus cuniculus: N-ethylmaleimide [Small 1966]; p-hydroxymercuribenzoate [Small 1966]; tripolyphosphate (competitive inhibitor of adenosine tetraphosphate) [Small 1966]
KM in Oryctolagus cuniculus: 0.0027 mM for adenosine 5'-tetraphosphate [Small 1966]; 0.0034 mM for inosine tetraphosphate [Small 1966]
Source tissue in Oryctolagus cuniculus: heart [Small 1966]; kidney [Small 1966]; liver [Small 1966]; muscle [Small 1966]

Protein in Homo sapiens: studied in [Guranowski 2006, Amici 2017]
Substrates and products in Homo sapiens: alpha-beta-methylene-adenosine 5'-tetraphosphate + H2O -> alpha-beta-methylene-adenosine 5'-triphosphate + phosphate [Guranowski 2006]; ATP + phosphate -> adenosine 5'-tetraphosphate + H2O (enzyme nicotinate phosphoribosyltransferase, EC 6.3.4.21, is able to generate adenosine 5'-tetraphosphate using substrate ATP and product phosphate. Accompanying a typically irreversible hydrolysis of ATP to ADP and phosphate, is a fully reversible phosphate transfer reaction between ATP and adenosine 5'-tetraphosphate) [Amici 2017]
Inhibitors (-) in Homo sapiens: no inhibition by alphabeta-methylene-adenosine 5'-tetraphosphate, betagamma-methylene adenosine 5'-tetraphosphate, gammadelta-methylene 5'-tetraphosphate, alphabeta-gammadelta-bismethylene-adenosine 5'-tetraphosphate, alphabeta-betagamma-bismethylene-adenosine 5'-tetraphosphate, and betagamma-gammadelta-bis(dichloro)methylene-adenosine 5'-tetraphosphate [Guranowski 2006]
Source tissue in Homo sapiens: placenta [Guranowski 2006]
Variants in Homo sapiens: H213A (mutant is unable to generate adenosine 5'-tetraphosphate) [Amici 2017]
Names used in Homo sapiens: nucleoside tetraphosphatase [Guranowski 2006]

References:
[Guranowski 1998] Guranowski, A.; Starzynska, E.; Barnes, L.D.; Robinson, A.K.; Liu, S. Adenosine 5'-tetraphosphate phosphohydrolase activity is an inherent property of soluble exopolyphosphatase from yeast Saccharomyces cerevisiae (1998), Biochim. Biophys. Acta, 1380, 232-238.
[Small 1966] Small, G.D.; Cooper, C. Purification and properties of nucleoside tetraphosphate hydrolase from rabbit muscle (1966), Biochemistry, 5, 14-26.
[Guranowski 1997] Guranowski, A.; Starzynska, E.; Brown, P.; Blackburn, G.M. Adenosine 5'-tetraphosphate phosphohydrolase from yellow lupin seeds: purification to homogeneity and some properties (1997), Biochem. J., 328, 257-262.
[Guranowski 2006] Guranowski, A.; Starzynska, E.; Pietrowska-Borek, M.; Jemielity, J.; Kowalska, J.; Darzynkiewicz, E.; Thompson, M.J.; Blackburn, G.M. Methylene analogues of adenosine 5-tetraphosphate. Their chemical synthesis and recognition by human and plant mononucleoside tetraphosphatases and dinucleoside tetraphosphatases (2006), FEBS J., 273, 829-838.
[Amici 2017] Amici, A.; Grolla, A.A.; Del Grosso, E.; Bellini, R.; Bianchi, M.; Travelli, C.; Garavaglia, S.; Sorci, L.; Raffaelli, N.; Ruggieri, S.; Genazzani, A.A.; Orsomando, G. Synthesis and degradation of adenosine 5-tetraphosphate by nicotinamide and nicotinate phosphoribosyltransferases (2017), Cell Chem. Biol., 24, 553-564 .